Model depicting the dual function of DKG to induce tumorigenic properties in BC cells through co-opting a pseudohypoxic pathway and metabolic rewiring
HIF-1-alpha links mitochondrial perturbation to the dynamic acquisition of breast cancer tumorigenicity. Ching-Ying Kuo, et al. Oncotarget. 2016 Jun 7;7(23):34052-34069. PMC5085137, F6

Model depicting the dual function of DKG to induce tumorigenic properties in BC cells through co-opting a pseudohypoxic pathway and metabolic rewiring. DKG promotes both OXPHOS and HIF-1α-dependent glycolysis to enhance tumorigenic expansion.

Possible Homo sapiens genes, matched automatically to the figure's text: EGLN1, HIF1A, POU5F1, POU5F1P3, POU5F1P4, CD44
